Organism: Chlorobaculum parvum NCIB 8327
Source: RegPrecise 3
Regulator type: Transcription factor
Regulation mode: repressor
Size: 4 genes in 1 operons
Method: comparative genomics reconstruction; positions are relative to the first gene's start codon

Regulated operons:
Operon ompN-nikMN-nikQ-nikO
  Site: ATAGCAC-(13)-ATGCTAT at -20 (score 7.5)
  ompN (Cpar_0466): Hypothetical outer membrane porin, nickel regulated
  nikMN (Cpar_0465): Substrate-specific component NikM of nickel ECF transporter / Additional substrate-specific component NikN of nickel ECF transporter
  nikQ (Cpar_0464): Transmembrane component NikQ of energizing module of nickel ECF transporter
  nikO (Cpar_0463): ATPase component NikO of energizing module of nickel ECF transporter

Regulon: NikR regulon
Biological process: Nickel homeostasis
Effector: Nickel ion, (Ni2+)
Regulator family: NikR
Regulator locus tag: Cpar_0467
Regulog: NikR - Chlorobiales
